Ortholog: dehydro-L-gulonate decarboxylase
KEGG ortholog K28954
Symbol: C11ORF54, BKGD
EC: 4.1.1.34

Reactions catalysed
* 3-Dehydro-L-gulonate <=> L-Xylulose + CO2 (R01905)

Pathways
* Pentose and glucuronate interconversions (map00040)
* Metabolic pathways (map01100)

Modules
* Glucuronate pathway (uronate pathway) (M00014)

Genes in model organisms
* Homo sapiens (human): BKGD
* Drosophila melanogaster (fruit fly): CG9119
* Rattus norvegicus (rat): Bkgd
